Curated chemical-gene interactions, Comparative Toxicogenomics Database (part 1 of 20)
Organism: Mus musculus

The compound results in increased expression of mRNA:
- A4gnt, Abca4, Abcc8, Abcg2, Abra, Abtb2, Acer2, Ackr1, Acot10, Acot9, Acp5, Acsbg1, Acta1, Actg1, Actn3, Ada, Adamts14, Adamts15, Adamts17, Adamts4, Adcy6, Adgrb2, Adgre1, Adgrg3, Adm, Adora3, Adprhl1, Adrb2, Agpat2, Ahcyl2, Ahsg, Ahsp, Akap12, Akap6, Akr1c14, Alb, Aldob, Alms1, Aloxe3, Alpk3, Alyref2, Ambp, Anapc15, Ank1, Ankle1, Ankrd2, Ankrd23, Ankrd34a, Ankrd37, Anp32b, Anxa1, Anxa3, Anxa7, Apoa2, Apobec2, Apobec3, Apoc3, Apod, Apol9a, Apold1, Aqp3, Arc, Arfrp1, Arhgap40, Arid5a, Arl4d, Armc6, Arrdc2, Art5, Artn, Asb10, Asb11, Asb16, Asb2, Asb4, Asb5, Asb9, Asgr2, Asph, Aspm, Asprv1, Atad2, Atp10d, Atp2a1, Atp6ap1l, Atp6v0d2, Atp6v1g3, Auh, B4galt4, B4galt5, Baiap2, Bcar3, Bcat1, Bcl2l1, Bcl2l15, Bean1, Bglap3, Bhlhe40, Bhmt, Birc2, Bmp15, Bst1, Btbd17, Btg1, Btg2, Bub1, C1qa, C1qb, C2cd4a, C79777, Cabyr, Cacna1s, Calca, Camk2b, Capn3, Ca6, Casp3, Casq1, Catsper3, Cavin4, Cblb, Cbx7, Ccdc136, Ccl19, Ccn1, Ccn2, Ccn4, Ccnf, Scart1, Cd200r2, Cd207, Cd209e, Cd5l, Cd72, Cd83, Cd86, Cda, Cdc20b, Cdc42ep4, Cdca2, Cdkn1a, Cdt1, Cebpg, Cemip2, Cenph, Cenpk, Cenpp, Cenpw, Chac1, Chaf1a (PMID 26551751)
- Chaf1b, Chek2, Chrdl1, Chrm2, Chrna1, Chrnd, Chst15, Chtf18, Cilp, Cimap2, Cinp, Cipc, Cirbp, Cish, Cit, Ckm, Cks1brt, Clca2, Clcn5, Cldn4, Clhc1, Clic4, Clmp, Clspn, Col11a2, Col4a1, Coq8a, Coro2a, Cox10, Cpne8, Cpt1b, Crhr2, Csf3, Csmd1, Csmd2, Csmd3, Csrnp1, Ctsc, Cttnbp2nl, Cxcl13, Cxcl17, Cxcl2, Cxcr1, Ackr3, Cycs, Cyp2e1, Cyp2j11, Cyp3a25, D2Ertd295e, Dancr, Dclk3, Dcstamp, Dctd, Ddit4, Ddit4l, Ddx19a, Ddx3x, Defb41, Dennd3, Dennd4a, Depdc1b, Derl3, Dgkh, Dhfr, Dio2, Disp2, Dll1, Dmkn, Dnaaf10, Dnajc22, Doc2b, Dock3, Dok7, Dpf3, Dtl, Dusp13b, Dusp2, E2f8, Ear6, Eef1a2, Eef2k, Efhd2, Efr3b, Egln3, Egr1, Ehd3, Ehf, Elac2, Ell2, Eln, Elovl6, Emp1, Eno3, Entpd1, Epha2, Ereg, Erich3, Errfi1, Esco2, Esm1, Exo1, Fabp5, Fabp5l2, Fam107a, Sack1h, Fas, Fasn, Fbln7, Fbxo36, Fbxo5, Fbxw10, Fcer2a, Fdx1, Fen1, Fgb, Fgf23, Fgfbp1, Fgl1, Fgl2, Fhip2b, Fhit, Fibin, Fitm1, Fjx1, Fkbp14, Fkbp1b, Fmnl2, Fmr1nb, Fos, Fosb, Fosl1, Fosl2, Foxm1, Foxn4, Foxo3, Foxq1, Frat1, Frat2, Fry, Fxyd7, Fzd4, Fzd9, G3bp1, Gadd45a, Gal, Gas1, Gata2, Gatm, Gbp3, Gbp5, Gbp6 (PMID 26551751)
- Gc, Gcnt3, Gdap10, Gdf15, Gdf5, Gdf7, Gem, Gfpt2, Gins2, Gipr, Gjb3, Gjb4, Gldc, Glul, Gmnn, Gna13, Gnl3, Got1, Gp1bb, Gpatch4, Gpd1, Gpr135, Gpr179, Gpr84, Gprc6a, Gramd1a, Grifin, Gxylt2, H19, H1f1, H1f6, H1f8, H2ac11, H2ac12, H2ac19, H2ac20, H2ac22, H2bc18, H2-M2, H3c11, H3c14, Has1, Has2, Hdac6, Hddc3, Hells, Hif1a, Hif3a, Hk2, Hmgn2, Hmx2, Hoga1, Hoxa11os, Hoxc6, Hoxc9, Hpcal1, Hrct1, Hsbp1l1, Hspb3, Hspb6, Hspb7, Hspb8, Hspd1-ps4, Icam1, Idh3b, Ifi27l2a, Ifitm10, Ifrd1, Igf1, Igf2bp2, Igfbp2, Ighg1, Ighv1-61, Ighv1-77, Igkv14-126, Igkv5-39, Igkv6-15, Igkv6-20, Iigp1, Il1r1, Il20rb, Il25, Il2ra, Il4ra, Il5, Incenp, Intu, Ip6k3, Iqgap3, Isg15, Itgb1bp2, Nmrk2, Itih1, Itln1, Itpkc, Ivl, Jade2, Jdp2, Jsrp1, Kcna7, Kcne4, Kcnip2, Kcnip3, Kcnk1, Kcnn4, Kctd10, Kctd12, Kctd7, Khdrbs1, Kif11, Kif1a, Kif20b, Mpp1, Kif2c, Kif7, Kifc1, Klf15, Klf16, Klf9, Klhl2, Klhl29, Klhl30, Klhl40, Klhl41, Klhl6, Klra22, Kmt5a, Kng1, Knstrn, Kntc1, Krt13, Krt15, Krt18, Krt19, Krt20, Krt27, Krt42, Krt8, L3mbtl2, Lat, Lax1, Ldb3, Lgalsl, Lhfpl2, Lig1, Lilrb4b, Lipe, Litaf, Lmnb1, Lmod3, Lockd (PMID 26551751)
- Lox, Lpin3, Lpl, Lrrc14b, Lrrc2, Lrrc8a, Lrriq4, Lrtm1, Lta, Ly6a, Ly6c1, Ly6g, Ly6g6c, Ly6i, Lyst, Lyve1, Lyzl4, Mab21l3, Mad2l1, Maf, Maff, Mamdc4, Map2k3, Map3k6, Map3k8, Marco, Masp1, Mbnl2, Mboat1, Mcam, Mcf2l, Mcl1, Mcm6, Mcm7, Mcoln2, Me3, Mei1, Meig1, Mertk, Mettl21e, Mex3a, Mia, Micall2, Mirg, Mirt2, Mknk2, Mlf1, Mlxip, Mnd1, Ifi211, Mpp4, Mpzl2, Mrap, Mreg, Mrps18b, Ms4a4a, Ms4a8a, Msh5, Msi1, Mtarc1, Mthfd1l, Mthfd2, Muc5b, Mxd3, Myadml2, Mybpc1, Mybph, Mydgf, Myf6, Myh1, Myh2, Myh4, Myh8, Myl1, Myl2, Mylpf, Myom1, Myot, Myoz1, Nasp, Ncf4, Nctc1, Ndc1, Ndc80, Nde1, Neb, Nedd4l, Nek2, Nes, Nfkbib, Nfkbie, Nhlrc1, Nipal1, Nkd1, Nkx1-1, Nkx2-3, Nle1, Nlrp4c, Nod2, Nop58, Nppb, Npy, Nrap, Nrip3, Nt5c2, Nthl1, Nuak2, Nusap1, Nwd2, Oas2, Oasl2, Obscn, Ocln, Odc1, Oip5, Olah, Or10g9b, Or2a25, Or2y13, Or4b1b, Or5af1, Or5aq1, Or5p4, Or8b12c, P2ry13, P4ha3, Pak6, Pakap, Pawr, Paxbp1, Pbx4, Pcdh15, Pcdh20, Pcsk4, Pdcd1, Pde10a, Pde3b, Pde4b, Pde6c, Pde6h, Pdlim5, Pdpn, Pdxp, Per1, Perm1, Pfkfb1, Pfkfb3, Pfkm, Phf10, Phf11b (PMID 26551751)
- Phf19, Phlda1, Phox2a, Phyhd1, Pi16, Pik3cd, Pim1, Pim3, Pimreg, Pip5k1a, Pira11, Pira7, Pkd2l2, Plac8, Plat, Plaur, Plcb4, Pldi, Plekhf1, Plet1, Plin1, Plk3, Plk4, Plod1, Plpp7, Plppr3, Plxna2, Pmaip1, Pmvk, Podnl1, Pole, Poli, Polr3d, Plpp1, Ppie, Ppif, Ppih, Ppl, Ppp1r16b, Ppp1r2, Ppp1r27, Ppp2ca, Ppwd1, Rbl1, Prdx6-ps2, Prg4, Prickle4, Prkab1, Prl2c5, Prph, Prr33, Prrt2, Prss22, Prss42, Psap, Psmc3ip, Psors1c2, Ptger4, Ptgir, Ptgs2, Pth, Pthlh, Ptpn1, Ptpn2, Ptpn22, Ptx3, Pvalb, Pvt1, Qki, Qtrt1, Rab20, Racgap1, Rad51b, Rad54l, Raet1c, Ramp3, Rapgef3, Rapgef5, Raph1, Rasd1, Rasd2, Rasl10a, Rbfox3, Rbpj, Rcan1, Rcc1, Rcor2, Rcsd1, Recql4, Relb, Retnla, Retreg1, Rfc4, Rfc5, Rgcc, Rgs18, Rgs5, Rhbdl2, Rhou, Rhox2e, Rhox2h, Rhox4g, Rhox5, Rin1, Rin2, Rin3, Ripk1, Rnd1, Rnf122, Rnf151, Rnf19b, Rnh1, Ropn1l, Rpl21, Rpl22-ps1, Rpl3l, Rps8, Rrm2, Rrp12, Rrs1, Rsrc1, Rtp4, Rwdd2a, Ryr1, S100a8, S1pr1, Sapcd2, Satb2, Sbk3, Sbno2, Scarb1, Scarletltr, Scd1, Scd3, Scn4b, Scube3, Sdc4, Sdcbp2, Sele, Sema6b, Sema7a, Serinc3, Serpina11, Serpina1a, Serpina1c, Serpina1d, Serpina1e, Serpina3h, Serpina3i, Serpina9 (PMID 26551751)
- Serpine1, Sesn1, Sfn, Srsf1, Sftpd, Sfxn5, Sgcd, Sgcg, Sgk2, Sgms1, Sgms2, SGO2, Sh2b3, Sh2d3c, Sh3pxd2b, Shox2, Shroom2, Sla, Slc13a2, Slc22a4, Slc23a3, Slc25a25, Slc25a33, Slc25a4, Slc25a48, Slc35g1, Slc38a2, Slc38a4, Slc3a2, Slc4a1ap, Slc51a, Slc5a10, Slc6a14, Slc6a2, Slc7a1, Slc9a1, Slco1a5, Slfn9, Smarcc1, Smtnl1, Snrk, Snrnp35, Snrnp40, Sorbs1, Sorbs3, Sp8, Spc24, Spc25, Spdl1, Spdya, Speg, Sphk1, Spi1, Spic, Spink5, Spred1, Sprr2a2, Sptbn4, Sqstm1, Srgn, Srrt, Srsf5, Srxn1, Ssty1, Ssxb1, Ssxb10, Ssxb7, Ssxb8, Stac3, Stc2, Stfa2l1, Ston1, Stra6l, Stt3b, Stx11, Stx3, Stxbp4, Sun1, Syn2, Synpo, Syt8, Taok2, Tas1r3, Tat, Tbc1d1, Tbc1d31, Tbk1, Tbl3, Tbx15, Tceal7, Tcf23, Tcf3, Tcl1b5, Tent5b, Tff2, Tg, Tgif2, Tgm2, Thbs1, Thbs4, Tiaf2, Tifa, Timp3, Tinagl1, Tiparp, Tlcd4, Tmc1, Tmc5, Tmc7, Tmem176b, Tmem252, Tmem45b, Tmem52, Tmod4, Tmprss6, Tnfaip8l1, Tnfrsf10b, Tnfrsf21, Tnfrsf22, Tnfsf13os, Tnip1, Tnk2os, Tnnc2, Tnni1, Tnni2, Tnnt1, Tnnt3, Tonsl, Top2a, Tpm3, Traip, Trdn, Trex2, Trim16, Trim54, Trim63, Trip13, Trmt10a, Trp53inp1, Trpv6, Tsc22d3, Tspan4, Ttc39c, Ttc9, Ttpal, Tuba8, Tubb5, Txlnb, Txnrd1, Tyms-ps (PMID 26551751)
- Ucp1, Ucp2, Ucp3, Ufd1, Ulbp1, Upk3a, Usp13, Usp54, Usp7, Uvssa, Cdh23, Vasn, Vdr, Vgll2, Vill, Vmn2r60, Vps8, Vsig4, Vwa1, Wars1, Wdfy4, Wdr18, Wdr77, Wdtc1, Wfdc17, Wfdc21, Wnt3a, Xdh, Xirp2, Xlr3b, Xylb, Ybx2, Yipf7, Zan, Zbp1, Zbtb38, Zc3h12c, Zfp384, Zfp429, Zfp444, Zfp46, Zfp64, Zfp644, Zfp866, Zfp939, Zfp948, Zfyve28, Zpbp2 (PMID 26551751)
- Abcg8, Acod1, Acsl4, Acta2, Adam8, Adamts9, Adora1, Aif1l, Akr1b8, Akr1c19, Aldh1a1, Aldh1a3, Aldoc, Alpl, Angptl4, Ankrd1, Areg, Arg1, Arg2, Asf1b, Atf3, Atp11a, Aurka, Csrnp1, Bcl2a1b, Bcl2a1c, Bcl3, Bhlha15, Birc3, Birc5, Bmper, C3, Calr, Capg, Ca13, Casp4, Ccl11, Ccl12, Ccl17, Ccl2, Ccl20, Ccl24, Ccl3, Ccl4, Ccl6, Ccl7, Ccl8, Ccl9, Ccna1, Ccna2, Ccnb1, Ccnb2, Ccno, Ccr5, Cd14, Cd177, Cd200r1, Cd300c2, Cd300lf, Cd302, Cd33, Cd44, Cd68, Cd84, Cdc20, Cdca3, Cdca5, Cdca8, Cdkn3, Cebpd, Cenpe, Cenpf, Cfb, Cftr, Ch25h, Chl1, Ckap4, Cks1b, Cks2, Clca1, Clec4d, Clec4e, Clec4n, Clec5a, Clec7a, Clip4, Clu, Coq10b, Cp, Crp, Csf2rb, Csf2rb2, Cstb, Ctps1, Ctsd, Ctsk, Ctss, Cxcl10, Cxcl12, Cxcl3, Cxcl9, Cxcr2, Cybb, Cyp39a1, Cyp4a12a, Cyp51, Cyp7b1, Daam1, Dbp, Ddx60, Deup1, Dhcr24, Dhcr7, Dhx58, Dnajc3, Dok2, Dusp8, E2f7, Ect2, Egfr, Egr2, Eif3c, Eif4ebp3, Emilin2, Erf, F10, F3, F7, Fanci, Fcer1g, Fcgr1, Fcgr2b, Fcgr3, Fdft1, Fdps, Ffar2, Fgg, Fignl1, Fkbp11, Fst, Fut4, Fxyd4, Gadd45g, Gale, Galnt3, Gch1, Gins1, Gne, Gpnmb, Gpr171 (PMID 22461453)
- Gpr65, H1f5, H2ac1, H2ac10, H2ac13, H2ac15, H2ac23, H2ac4, H2ax, H2az1, H2-Q1, H4c16, H4c6, Havcr2, Hbegf, Hcar2, Hivep3, Hkdc1, Hmgcr, Hmgcs1, Hpx, Hsd17b7, Hspa8, Icos, Idi1, Ifi204, Ifit1, Ighg, Igh-VJ558, Igk, Igkv1-132, Igkv1-133, Il18bp, Il1r2, Il1rn, Il33, Il34, Il4i1, Il7r, Irx1, Isyna1, Itga7, Itgb6, Itih4, Junb, Kif20a, Kif22, Kif23, Kif4, Klf13, Klf4, Klhl21, Knl1, Lair1, Lcn2, Lgals1, Lgals3, Lgi2, Lilra6, Lilrb4a, Lpcat2, Lpin1, Lpin2, Lrp2, Lss, Ly6f, Mafb, Malt1, Mat1a, Mbd1, Mcm10, Mcm2, Mefv, Melk, Mfsd2a, Miox, Mki67, Mmp12, Mmp14, Mmp3, Mmp8, Mpeg1, Mrc1, Ms4a6c, Ms4a6d, Ms4a7, Msmo1, Msr1, Muc1, Muc4, Mvd, Mvk, Mybpc2, Myc, Myd88, Myom3, Ncapg, Ncapg2, Nek6, Nfil3, Nfkbia, Nme2, Nnmt, Noct, Noxa1, Noxo1, Nr1d2, Nuf2, Nup155, Oas1a, Oas1f, Oasl1, Olr1, Orm1, Orm2, Orm3, Osmr, P2ry14, P2ry2, Pbk, Pbld2, Pbp2, Pfdn1, Pglyrp1, Pigr, Pilrb1, Piwil4, Pkib, Pla1a, Ppa1, Ppp1r14d, Prc1, Proz, Psat1, Psmd1, Psrc1, Ptges, Ptgs1, Ptp4a1, Ptrh1, Rad51, Rbm3, Retnlg, Rgs1, Rgs16, Rhob, Rock2, Rrbp1, S100a14, S100a4 (PMID 22461453)
- S100a6, Saa1, Saa2, Saa3, Sdf2l1, Selp, Serpina3f, Serpina3g, Serpina3m, Serpina3n, Serpinb9, Serpind1, Sfrp1, Sgo1, Shcbp1, Siglec1, Sik1, Sirpb1a, Slamf9, Slc11a1, Slc16a6, Slc26a4, Slc39a14, Slc6a20a, Slc7a8, Slfn4, Slpi, Smc2, Snx7, Socs3, Sod2, Sp5, Spag5, Spon1, Spp1, Sprr1a, Sqle, Srebf2, Stard4, Steap4, Stil, Sting1, Stx19, Sult1e1, Tacc3, Tbc1d10a, Tef, Tfec, Tfrc, Tgfbi, Tgm1, Tgoln2, Them4, Timeless, Timp1, Tjp3, Tk1, Tlr2, Tlr7, Tmc4, Tmem176a, Tmem37, Tmem54, Tnc, Tnfaip3, Tnfrsf12a, Tnfrsf4, Tnfrsf9, Tom1l1, Tpx2, Treh, Trem2, Trib1, Trim30a, Trim30d, Tuba1c, Tubb6, Txndc11, Tyms, Ube2c, Ube2t, Uck2, Ugdh, Uhrf1, Vmp1, Vnn1, Vnn3, Wnt5b, Zmynd15, Zpr1 (PMID 22461453)
- Csf2, Cxcl1, Cxcl5, Gclc, Gpx1, Gpx4, Gsr, Hmox1, Il1b, Mmp9, Mt1, Mt2, Nqo1, Ogg1 (PMID 19165387)
- Il6, Tnf (PMID 15798890)
- Edn1 (PMID 31022427)
- Il12b (PMID 29632485)
- Star (PMID 18805477)
- Vim (PMID 33792148)

The compound results in decreased expression of mRNA:
- Aass, Aatk, Abcb1a, Abi3bp, Ablim3, Ace2, Ackr4, Acot1, Acoxl, Acsbg2, Adam28, Adamdec1, Adap2, Adcy4, Adcy5, Adcy8, Adgra3, Adgrl1, Adrb1, Adrb3, Afap1l2, Agbl2, Ago4, Agr2, Agr3, Ahr, Akap14, Akap5, Alas1, Aldh1a1, Ang4, Anp32a, Anxa10, Anxa11, Aoc3, Apoc2, Aqp4, Arhgef15, Arhgef38, Arrdc4, Art3, Ascl1, Asgr1, Aspa, Atp1a2, Atp1b4, Atp2b2, Atp8a1, Axl, Bank1, Batf2, Bbof1, Bbs5, Bcas3os2, Bcl11a, Bcl9, Bend7, Bex4, Bmp2, Bmp3, Bmp5, Bmp6, Bmpr1b, Bmx, Bnip3l, Bola1, Bpifb1, Bpifb5, Brinp3, C1qtnf2, C1qtnf7, C1s2, C2cd3, C7, Calcrl, Calml3, Camk2n1, Camkk1, Capsl, Ca14, Ca3, Casp8, Cass4, Castor2, Casz1, Cblc, Cc2d2a, Dnaaf19, Drc12, Ccdc30, Ccdc68, Ccdc78, Cckar, Ccm2l, Ccr2, Ccr6, Cd19, Cd1d1, Cd200, Cd209a, Cd209f, Cd38, Cd3d, Cdh1, Cdh13, Cdh16, Cdh22, Cdhr3, Cdhr4, Cdkn2c, Cdon, Cep131, Cep162, Cep164, Ces1d, Ces1e, Ces1f, Ces2e, Cfap144, Cfap161, Cfap46, Cfap54, Cfap58, Cfap65, Cfd, Chad, Chil4, Chst4, Chst8, Cibar2, Cidec, Cimap1b, Cldn10, Cldn18, Clec1a, Clec3b, Clec9a, Cmtm4, Cnfn, Cnksr2, Cnn1, Cntn6, Col13a1, Col23a1, Col4a4, Colq, Cpm, Cpne3, Cr2, Crispld2 (PMID 26551751)
- Crym, Csrp3, Cst8, Ctnnd2, Ctsw, Cxcr3, Cygb, Cyp2a21-ps, Cyp2a4, Cyp2b9, Cyp2d11, Cyp2j9, Cyp2s1, Cyp4f15, Cys1, Cytl1, Cyyr1, D10Bwg1070e, Dach1, Dact1, Dact3, Dapl1, Dbndd2, Ddo, Ddx5, Defb47, Dhh, Diras2, Dixdc1, Dlgap3, Dll4, Dnah12, Dnah2, Dnah7a, Dnai4, Dnai7, Dnali1, Dpyd, Dsn1, Dtx2, Dusp10, Dusp26, Dusp8, Ear1, Ear10, Ear12, Echdc2, Ecm2, Efcab10, Efcab12, Efcc1, Efna1, Elf5, Elmod1, Emcn, Enkur, Enpep, Eomes, Epb41l1, Ephb1, Ephx4, Esam, Esyt3, Etv5, Evx2, F13a1, Fabp12, Faim2, Fam110a, Fam161a, Fam162b, Fam181b, Fam216b, Fam222a, Fank1, Faxc, Fcgbp, Fcrla, Fermt2, Ffar4, Fgfr4, Fhad1, Flrt2, Flvcr2, Fmo3, Fndc1, Foxa2, Foxl1, Fpr2, Frmpd1, Gata3, Gbp6, Gcm1, Gdf10, Gimap4, Gimap5, Gimap6, Gja5, Glb1l2, Glcci1, Glp1r, Gp2, Gpc3, Gprasp2, Gpsm2, Grb14, Grk3, Gsg1l, Gsta2, Gucy1a1, Gucy1a2, Gzma, Gzmb, H2ac25, H2-Oa, H2-Ob, H3c15, Hba-ps4, Hc, Hcn3, Hdhd3, Hey1, Heyl, Hmcn1, Hs3st6, Hspa12b, Hspa2, Hsph1, Idh1, Ifi203, Ifi208, Ifi213, Igflr1, Igkv14-111, Igkv3-4, Igkv5-43, Igkv5-45, Igsf5, Il18r1, Ipcef1, Drc10, Irx5, Itga1, Itga8, Itprid1, Jpt2, Kcna6, Kcnc3, Kcnd3, Kcnj13 (PMID 26551751)
- Kcnk3, Kcnmb4, Kcnrg, Kcns3, Kdm5b, Kif26b, Kif6, Kit, Klhdc7a, Klhdc9, Klhl32, Klra15, Klra16, Klra23, Klra4, Klra7, Klra8, Klrb1a, Krt7, Krt79, Lama4, Lbh, Lca5, Lepr, Lgi3, Liph, Lmo2, Lnx1, Lpar3, Lrat, Lrrc36, Lrrc46, Lrrc51, Lrrc56, Lrrc74b, Lrrn3, Lrrn4, Ly6d, Lypd2, Macc1, Mageh1, Magix, Map10, Map2k6, Map4k2, Mapk10, Marchf1, Mast4, Mb, Med12l, Meis1, Mgat3, Mgll, Mill2, Mkks, Mmp11, Mmrn1, Mospd2, Mpeg1, Ms4a1, Ms4a4b, Ms4a4d, Msln, Mtcl1, Muc16, Myb, Mycn, Myct1, Myh10, Myh6, Myl3, Myl4, Myl7, Myo5c, Ncald, Nck2, Nckap5, Nectin3, Nek11, Neurl1a, Neurl3, Nhlrc4, Nkg7, Nme9, Nostrin, Nox4, Npnt, Npy1r, Nr2f1, Nr4a2, Nr5a2, Nrep, Nrg4, Nrxn1, Nsg2, Ntn4, Ntrk2, Nup210, Odad2, Odad3, Olfml1, Or52e18, Otub2, Pabpc4l, Paqr6, Pax5, Pcdh12, Pcdh17, Pcdh18, Pcdha8, Pclo, Pcsk5, Pde5a, Pdgfa, Pdgfrb, Pdzd2, Pecam1, Per2, Per3, Pgap4, Phf24, Pid1, Piezo2, Pih1d2, Pkig, Pknox2, Platr21, Plcb1, Plcd1, Plce1, Plk2, Pnisr, Pnma8b, Pof1b, Pomgnt2, Ppp1r21, Ppp1r3c, Ppp1r9a, Ppp2r2b, Prcp, Prdm8, Prkcq, Prkn, Prmt8, Prr18, Prr36, Prr5l, Prss8, Psip1, Ptn (PMID 26551751)
- Ptprd, Ptpru, Ptprz1, Ifi209, Rab38, Rab44, Rai2, Rap1a, Rarb, Rasef, Rassf9, Rbm12b2, Rbm41, Rec8, Reep6, Retn, Rflna, Rhbg, Ripor2, Rnase2a, Rnf144a, Rnf186, Rnf43, Rprm, Rps4l, Rsph4a, Rtp3, Runx1t1, Rxrg, Samd1, Samd12, Samd5, Satb1, Scel, Scgb1c1, Scgb3a1, Scgb3a2, Scn3a, Scrn3, Scube2, Sec14l3, Sema6c, Setd1b, Sgip1, Sh3rf2, Shisa2, SIGLEC5, Siglech, Six1, Six4, Skint3, Slc15a2, Slc16a11, Slc16a2, Slc24a2, Slc26a10, Slc27a3, Slc29a4, Slc38a5, Slc44a3, Slc4a5, Slc5a12, Slc7a4, Slc8a1, Slfn8, Snhg11, Sntn, Sobp, Sox11, Sox17, Sox4, Sp5, Spata17, Spef2, Spint1, Spon2, Ssbp3, St8sia4, Stk33, Stk4, Stmnd1, Svip, Syne2, Synm, Syt15, Sytl2, Tada2a, Tardbp, Tbx1, Tbx21, Tbx4, Tbx5, Tcap, Tcf21, Tcf7l2, Tcstv6a, Tdrp, Tek, Tekt1, Tekt4, Tet1, Thbs3, Thnsl1, Thnsl2, Thrsp, Timm10b, Tlr12, Tm4sf1, Tmcc2, Tmem100, Tmem132d, Tmem139, Tmem178, Tmem200a, Tmem221, Tmem35a, Tmprss13, Tmprss2, Tmtc2, Tnfrsf13c, Tnfrsf19, Tnfsf10, Tnn, Tnni3, Tnrc18, Tnxb, Tox3, Tppp, Treml1, Trim12a, Trim35, Trim7, Trpc3, Trpc6, Tspan15, Tspan2, Ttc6, Ttll7, Tut4, Ubxn10, Unc45b, Unc5a, Unc5c, Upk1a, Upk1b, Upk3b, Ushbp1, Vipr2, Vmn1r47, Vpreb3 (PMID 26551751)
- Vps51, Vsig2, Vwa3b, Wif1, Wnt2, Wnt5a, Wt1, Zbtb12, Zbtb17, Zfp266, Zfp395, Zfp467, Zfp474, Zfp641, Zfp750, Zfp961, Zfyve21, Zmat4, Zzz3 (PMID 26551751)
- Abca1, Abca8a, Abcg1, Acss1, Ankrd33b, Aox3, Aplnr, Bbc3, Bcan, Bcl6, Bex2, C2cd4b, Cat, Cav1, Cbx7, Ccl11, Ccl12, Ccl24, Ccl5, Ccl7, Ccng2, Cdc42ep3, Chst3, Clk1, Col4a6, Cpne5, Crp, Cxcl9, Dhcr7, Dleu2, Dpysl2, Ehd4, Ephx1, Ets1, Fabp1, Fam193b, Fbln1, Fbxl20, Fdps, Fhl1, Fibin, Foxf2, Fpr1, Galnt15, Gbp4, Gjc1, Gprasp1, Grb7, Gsn, Gsta4, Gstm1, Gstm3, Hepacam2, Hes2, Hmgcr, Ifi27, Igfbp3, Igsf10, Irs1, Jag1, Kctd12b, Kras, Krtap17-1, Lef1, Lyl1, Macf1, Mamdc2, Mapt, Myh7, Myl12b, Mylip, Nr2f2, Nrn1, Nuak1, Numa1, Nupr1, Onecut1, Pamr1, Pdcd4, Pdk1, Pes1, Plekha6, Pon1, Prelp, Prickle1, Prss23, Rac3, Rap2a, Rdm1, Rgs2, Rgs3, Rhebl1, Rnase6, Rpl22, Rsrp1, Sema3c, Slc13a4, Slc16a6, Slc34a2, Slc7a2, Slc8b1, Snca, Sox7, Stmn1, Swap70, Tcp11l2, Tfap4, Thbd, Tmem218, Tmt1a, Traf1, Tspan13, Tuba1a, Usp18, Vim, Wfdc1, Zfp503, Zfp704, Zfp773 (PMID 22461453)
- Aldh3a1, Gsta1 (PMID 19165387)
- Nos3 (PMID 31022427)

The compound affects the expression of mRNA:
- ABP1, Ackr2, Adgrl4, Agtr1a, Angptl4, Arl4a, Aspg, Bex1, Bmal1, Bpifa1, Btla, Cadps2, Ccdc85a, Cenpi, Chil3, Chst7, Clca1, Cmpk2, Cox6a2, Cx3cr1, Cxcr5, Cyp26b1, Dbp, Dusp1, Edn1, Ednrb, Fabp1, Sack1e, Fkbp5, Foxj1, Galnt15, Myzap, Gmnc, Ackr5, Grp, Hecw2, Hlf, Hmbox1, Hoxc10, Hspa8, Ighm, Igh-VJ558, Iglv1, Ikzf4, Ism1, Kazn, Klf2, Klrb1c, Krtap17-1, Lmcd1, Lrr1, Lrrc23, Mex3b, Morn5, Mrln, Muc20, Mup17, Mup18, Mup19, Mup9, Myrip, Notch4, Npr3, Nr1d1, Nr4a1, Nupr1, Onecut1, Palmd, Pde9a, Pdk4, Phgr1, Plbd1, Ppbp, Prex2, Prkch, Prr15l, Ptprb, Rbp7, Reg3g, Rnf125, Rnf128, Rnf39, Rsph1, S100a6, Serpina3c, Sgk1, Slc10a6, Slc35g2, Slc4a1, Sln, Spata31f1b, Spon1, Sult1a1, Sult1d1, Sytl3, Tacstd2, Tbxas1, Tef, Tex11, Tjp3, Tmcc3, Tmem107, Tns1, Trib2, Txnip, Zbtb16, Zdhhc22 (PMID 26551751)
- Cyp1a1, Cyp1b1, Hspa1a (PMID 19165387)

The compound results in increased expression of protein:
- Acta2, Ccl2, Il1b, Il6, Rock1, Rock2, Tgfb1, Vim (PMID 33792148)
- Ccl17, Ccl22, Chi3l1, Chil3, Chil4 (PMID 21135415)
- Cyp1a1 (PMID 19165387)
- Mbp (PMID 31022427)

The compound results in increased phosphorylation of protein:
- Akt1, Akt2, Akt3, Chuk, Ikbkb (PMID 27570198)
- Nfkbia, Rela (PMID 33792148)

The compound analog results in increased expression of mRNA:
- Ccl19, Ccr7, Il15 (PMID 25056782)
- Il7, Themis, Traf6 (PMID 25451823)

The compound results in decreased expression of protein:
- Abcg1, Tjp1, Vegfa (PMID 31022427)
- Ptgs2 (PMID 19165387)

The compound results in increased secretion of protein:
- Il1b, Il33, Il6 (PMID 27570198)
- Tnf (PMID 15613243)

The compound affects the expression of protein:
- Rps6, S100a9 (PMID 21135415)

The compound results in increased activity of protein:
- Rhoa (PMID 33792148)

Interactions in context:
- [Air Pollutants results in increased abundance of [Ozone co-treated with the compound]] which results in increased expression of AAAS mRNA (PMID 34911549)
- [Air Pollutants results in increased abundance of [Ozone co-treated with the compound]] which results in decreased expression of AARD mRNA (PMID 34911549)
- [Air Pollutants results in increased abundance of [Ozone co-treated with the compound]] which results in decreased expression of AASS mRNA (PMID 34911549)
- [Air Pollutants results in increased abundance of [Ozone co-treated with the compound]] which results in decreased expression of AATK mRNA (PMID 34911549)
- [Air Pollutants results in increased abundance of the compound] which results in increased expression of AB124611 mRNA (PMID 34911549)
- [Air Pollutants results in increased abundance of [Ozone co-treated with the compound]] which results in decreased expression of ABAT mRNA (PMID 34911549)
- [Air Pollutants results in increased abundance of [Ozone co-treated with the compound]] which results in decreased expression of ABCA1 mRNA (PMID 34911549)
- [Air Pollutants results in increased abundance of [Ozone co-treated with the compound]] which results in decreased expression of ABCA17 mRNA (PMID 34911549)
- [Air Pollutants results in increased abundance of [Ozone co-treated with the compound]] which results in increased expression of ABCA4 mRNA (PMID 34911549)
- [Air Pollutants results in increased abundance of [Ozone co-treated with the compound]] which results in decreased expression of ABCA8A mRNA (PMID 34911549)
- [the compound results in increased abundance of Particulate Matter] which results in decreased expression of ABCA8A mRNA (PMID 37981204)
- [Air Pollutants results in increased abundance of [Ozone co-treated with the compound]] which results in decreased expression of ABCA8B mRNA (PMID 34911549)
- [Air Pollutants results in increased abundance of [Ozone co-treated with the compound]] which results in decreased expression of ABCA9 mRNA (PMID 34911549)
- [Air Pollutants results in increased abundance of [Ozone co-treated with the compound]] which results in decreased expression of ABCB1A mRNA (PMID 34911549)
- [Air Pollutants results in increased abundance of [Ozone co-treated with the compound]] which results in decreased expression of ABCB4 mRNA (PMID 34911549)
- [Air Pollutants results in increased abundance of [Ozone co-treated with the compound]] which results in increased expression of ABCC12 mRNA (PMID 34911549)
- [Air Pollutants results in increased abundance of [Ozone co-treated with the compound]] which results in decreased expression of ABCC9 mRNA (PMID 34911549)
- [Air Pollutants results in increased abundance of [Ozone co-treated with the compound]] which results in decreased expression of ABCD2 mRNA (PMID 34911549)
- [Air Pollutants results in increased abundance of [Ozone co-treated with the compound]] which results in decreased expression of ABCG1 mRNA (PMID 34911549)
- [Air Pollutants results in increased abundance of the compound] which results in increased expression of ABCG1 mRNA (PMID 34911549)
- [Air Pollutants results in increased abundance of [Ozone co-treated with the compound]] which results in decreased expression of ABCG2 mRNA (PMID 34911549)
- [Air Pollutants results in increased abundance of [Ozone co-treated with the compound]] which results in decreased expression of ABCG3 mRNA (PMID 34911549)
- [Air Pollutants results in increased abundance of [Ozone co-treated with the compound]] which results in increased expression of ABHD11 mRNA (PMID 34911549)
- [Air Pollutants results in increased abundance of [Ozone co-treated with the compound]] which results in increased expression of ABHD12B mRNA (PMID 34911549)
- [Air Pollutants results in increased abundance of [Ozone co-treated with the compound]] which results in decreased expression of ABHD16A mRNA (PMID 34911549)
- [Air Pollutants results in increased abundance of [Ozone co-treated with the compound]] which results in increased expression of ABHD8 mRNA (PMID 34911549)
- [Air Pollutants results in increased abundance of [Ozone co-treated with the compound]] which results in decreased expression of ABI3 mRNA (PMID 34911549)
- [Air Pollutants results in increased abundance of [Ozone co-treated with the compound]] which results in decreased expression of ABI3BP mRNA (PMID 34911549)
- [Air Pollutants results in increased abundance of [Ozone co-treated with the compound]] which results in increased expression of ABITRAM mRNA (PMID 34911549)
- [Air Pollutants results in increased abundance of [Ozone co-treated with the compound]] which results in decreased expression of ABLIM1 mRNA (PMID 34911549)
- [Air Pollutants results in increased abundance of [Ozone co-treated with the compound]] which results in increased expression of ABTB3 mRNA (PMID 34911549)
- [Air Pollutants results in increased abundance of [Ozone co-treated with the compound]] which results in decreased expression of ACAA1B mRNA (PMID 34911549)
- [the compound results in increased abundance of Particulate Matter] which results in decreased expression of ACAA2 mRNA (PMID 37981204)
- [Air Pollutants results in increased abundance of [Ozone co-treated with the compound]] which results in decreased expression of ACACA mRNA (PMID 34911549)
- [Air Pollutants results in increased abundance of [Ozone co-treated with the compound]] which results in decreased expression of ACAP1 mRNA (PMID 34911549)
- [Air Pollutants results in increased abundance of [Ozone co-treated with the compound]] which results in decreased expression of ACBD4 mRNA (PMID 34911549)
- [Air Pollutants results in increased abundance of [Ozone co-treated with the compound]] which results in decreased expression of ACE mRNA (PMID 34911549)
- [Air Pollutants results in increased abundance of [Ozone co-treated with the compound]] which results in decreased expression of ACER2 mRNA (PMID 34911549)
- [Air Pollutants results in increased abundance of [Ozone co-treated with the compound]] which results in decreased expression of ACKR4 mRNA (PMID 34911549)
- [Air Pollutants results in increased abundance of [Ozone co-treated with the compound]] which results in decreased expression of ACLY mRNA (PMID 34911549)
- [Air Pollutants results in increased abundance of the compound] which results in increased expression of ACOD1 mRNA (PMID 34911549)
- [Air Pollutants results in increased abundance of [Ozone co-treated with the compound]] which results in decreased expression of ACOXL mRNA (PMID 34911549)
- [Air Pollutants results in increased abundance of [Ozone co-treated with the compound]] which results in increased expression of ACP5 mRNA (PMID 34911549)
- [Air Pollutants results in increased abundance of [Ozone co-treated with the compound]] which results in increased expression of ACSL4 mRNA (PMID 34911549)
- [Air Pollutants results in increased abundance of [Ozone co-treated with the compound]] which results in increased expression of ACSM1 mRNA (PMID 34911549)
- [Bleomycin co-treated with the compound] results in increased expression of ACTA2 protein (PMID 31302203)
- Y 27632 inhibits the reaction [the compound results in increased expression of ACTA2 mRNA] (PMID 33792148)
- Y 27632 inhibits the reaction [the compound results in increased expression of ACTA2 protein] (PMID 33792148)
- [Air Pollutants results in increased abundance of [Ozone co-treated with the compound]] which results in increased expression of ACTN1 mRNA (PMID 34911549)
- [Air Pollutants results in increased abundance of [Ozone co-treated with the compound]] which results in decreased expression of ACTN3 mRNA (PMID 34911549)
- [Air Pollutants results in increased abundance of [Ozone co-treated with the compound]] which results in decreased expression of ACVR1C mRNA (PMID 34911549)
- [Air Pollutants results in increased abundance of [Ozone co-treated with the compound]] which results in decreased expression of ACVRL1 mRNA (PMID 34911549)
- [Air Pollutants results in increased abundance of [Ozone co-treated with the compound]] which results in increased expression of ACYP1 mRNA (PMID 34911549)
- [Air Pollutants results in increased abundance of [Ozone co-treated with the compound]] which results in increased expression of ADAM12 mRNA (PMID 34911549)
- [Air Pollutants results in increased abundance of [Ozone co-treated with the compound]] which results in decreased expression of ADAM19 mRNA (PMID 34911549)
- [Air Pollutants results in increased abundance of [Ozone co-treated with the compound]] which results in decreased expression of ADAM22 mRNA (PMID 34911549)
- [Air Pollutants results in increased abundance of [Ozone co-treated with the compound]] which results in decreased expression of ADAM33 mRNA (PMID 34911549)
- [Air Pollutants results in increased abundance of [Ozone co-treated with the compound]] which results in increased expression of ADAM5 mRNA (PMID 34911549)
- [Air Pollutants results in increased abundance of the compound] which results in increased expression of ADAM8 mRNA (PMID 34911549)
- [Air Pollutants results in increased abundance of [Ozone co-treated with the compound]] which results in decreased expression of ADAMTS1 mRNA (PMID 34911549)
- [Air Pollutants results in increased abundance of [Ozone co-treated with the compound]] which results in decreased expression of ADAMTS10 mRNA (PMID 34911549)
- [Air Pollutants results in increased abundance of [Ozone co-treated with the compound]] which results in increased expression of ADAMTS12 mRNA (PMID 34911549)
- [Air Pollutants results in increased abundance of [Ozone co-treated with the compound]] which results in increased expression of ADAMTS15 mRNA (PMID 34911549)
- [Air Pollutants results in increased abundance of [Ozone co-treated with the compound]] which results in decreased expression of ADAMTS20 mRNA (PMID 34911549)
- [Air Pollutants results in increased abundance of [Ozone co-treated with the compound]] which results in increased expression of ADAMTS4 mRNA (PMID 34911549)
- [Air Pollutants results in increased abundance of [Ozone co-treated with the compound]] which results in decreased expression of ADAMTSL1 mRNA (PMID 34911549)
- [Air Pollutants results in increased abundance of [Ozone co-treated with the compound]] which results in decreased expression of ADAMTSL2 mRNA (PMID 34911549)
- [Air Pollutants results in increased abundance of [Ozone co-treated with the compound]] which results in decreased expression of ADAMTSL5 mRNA (PMID 34911549)
- [Air Pollutants results in increased abundance of [Ozone co-treated with the compound]] which results in increased expression of ADAP1 mRNA (PMID 34911549)
- [Air Pollutants results in increased abundance of [Ozone co-treated with the compound]] which results in decreased expression of ADAP2 mRNA (PMID 34911549)
- [Air Pollutants results in increased abundance of [Ozone co-treated with the compound]] which results in decreased expression of ADARB1 mRNA (PMID 34911549)
- [Air Pollutants results in increased abundance of [Ozone co-treated with the compound]] which results in increased expression of ADAT2 mRNA (PMID 34911549)
- [Air Pollutants results in increased abundance of [Ozone co-treated with the compound]] which affects the expression of ADCY1 mRNA (PMID 34911549)
- [Air Pollutants results in increased abundance of [Ozone co-treated with the compound]] which results in decreased expression of ADCY2 mRNA (PMID 34911549)
- [Air Pollutants results in increased abundance of [Ozone co-treated with the compound]] which results in decreased expression of ADCY4 mRNA (PMID 34911549)
- [Air Pollutants results in increased abundance of [Ozone co-treated with the compound]] which results in decreased expression of ADCY8 mRNA (PMID 34911549)
- [Air Pollutants results in increased abundance of [Ozone co-treated with the compound]] which results in decreased expression of ADD3 mRNA (PMID 34911549)
- [Air Pollutants results in increased abundance of [Ozone co-treated with the compound]] which results in decreased expression of ADGRD1 mRNA (PMID 34911549)

Compound: Soot (MeSH D053260)
